Relations of Homo sapiens MFSD4B in Comparative Toxicogenomics Database, through Pathway Commons

MFSD4B is affected by 4,4'-sulfonyldiphenol [PMID 31601247]; Arsenic Trioxide [PMID 20458559]; Resveratrol [PMID 23557933]; acrylamide [PMID 32763439]; caffeine [PMID 35688186]; cisplatin [PMID 27594783]; cyclosporin A [PMID 25562108]; fulvestrant [PMID 31601247]; mesotrione [PMID 34516295]; sunitinib [PMID 31533062]; trichostatin A [PMID 28542535]; valproic acid [PMID 23179753, 25064622, 25979313, 29154799].